MED1 (Homo sapiens): relations recorded in Comparative Toxicogenomics Database
Gene-to-gene relations here were derived automatically, often by joining two papers through a shared chemical. They need not mean that one gene acts on the other.

MED1 has its expression controlled by PPARA [PMID 19710929].
MED1 has its state changed by ABCC1 [PMID 12018890, 23052202, 26598702]; ABCC10 [PMID 15650019, 19841739]; ADIPOQ [PMID 15650019, 19081562, 29389661, 32088792]; AKR1C3 [PMID 15650019, 19010312, 20036328, 29389661, 32088792]; ALDH1A1 [PMID 17307735, 27793605]; ALDH1A2 [PMID 10862743, 12547725, 16166285, 16368932, 16818722, 16982809 and 4 more]; ALDH1A3 [PMID 16207763, 16836633, 17307735, 17473173, 17526768, 18831967 and 1 more]; AQP9 [PMID 15336539, 16968895, 19100828, 23563754, 25953102, 26598702]; BMP15 [PMID 15650019, 22366471, 29389661, 32088792]; BMP2 [PMID 15650019, 23313114, 29389661, 32088792]; CD247 [PMID 15919092, 24792400]; CD28 [PMID 15919092, 24792400]; CD3D [PMID 15919092, 24792400]; CD3E [PMID 15919092, 24792400]; CD3G [PMID 15919092, 24792400]; CGA [PMID 15650019, 19501113, 20378682, 22451503, 29389661, 32088792]; CGB3 [PMID 8263139, 15650019, 18191855, 19368227, 20130263, 22429990 and 4 more]; CGB5 [PMID 8263139, 15650019, 18191855, 19368227, 20130263, 22429990 and 4 more]; CGB8 [PMID 8263139, 15650019, 18191855, 19368227, 20130263, 22429990 and 4 more]; COMT [PMID 15288375, 15650019, 29389661, 32088792]; CSF3 [PMID 22940758, 26598702]; CYP19A1 [PMID 9435150, 15650019, 16024248, 16030167, 16054388, 16569475 and 6 more]; CYP1A1 [PMID 15650019, 29389661, 31374317, 32088792]; CYP26A1 [PMID 17307735, 18059332]; CYP26B1 [PMID 17307735, 29379198].
MED1 has its state changed by CYP27B1 [PMID 15919092, 16494812, 21542014, 26704532]; CYP2C19 [PMID 9714305, 15650019, 20217574, 29389661, 31312845, 32088792]; CYP2C9 [PMID 15650019, 23545481]; CYP3A4 [PMID 15650019, 22186153, 23545481]; ESR1 [PMID 15650019, 16061840, 29389661, 32088792]; ESRRA [PMID 15650019, 20351196, 29389661, 32088792]; FGF23 [PMID 15264182, 15917335, 15919092, 16020653]; FGF8 [PMID 15650019, 29389661, 32088792]; FGF9 [PMID 15650019, 22798350, 29389661, 32088792]; FLG [PMID 20123618, 24380925]; FSHB [PMID 8263139, 15650019, 17028438, 18535249, 19081562, 19501113 and 14 more]; GC [PMID 6894152, 15919092]; GDF9 [PMID 15650019, 22366471, 29389661, 32088792]; HCAR2 [PMID 16386710, 17307735]; HCAR3 [PMID 16386710, 17307735]; HMOX1 [PMID 17307735, 21660147]; HSD17B1 [PMID 15650019, 16054388, 18855374, 29389661, 32088792]; HSD17B12 [PMID 15650019, 16166196, 17280614, 17641292, 29389661, 32088792]; HSD17B2 [PMID 15650019, 16054388, 29389661, 32088792]; HSD17B4 [PMID 15650019, 16054388, 29389661, 32088792]; HSD17B7 [PMID 15650019, 16054388, 29389661, 32088792]; IGF1 [PMID 15650019, 17656051, 19081562, 21239528, 21315524, 22798350 and 4 more]; IGF2 [PMID 15650019, 24055520, 29389661, 32088792]; LHB [PMID 8263139, 15650019, 19394185, 23433069, 29389661, 32088792]; NAMPT [PMID 15650019, 23315983, 29389661, 32088792].
MED1 has its state changed by OGA; PPARG [PMID 17307735]; PRL [PMID 2943108, 12650681, 15650019, 29389661, 32088792]; PTGDS [PMID 16386710, 17307735]; PTGS1 [PMID 16386710, 17307735]; PTH [PMID 15891005, 15919092]; RDH10 [PMID 16982809, 17307735]; SDR16C5 [PMID 17307735, 27793605]; SLC2A1 [PMID 17064664, 26598702]; SLC31A1 [PMID 15650019, 25594011]; SULT1E1 [PMID 15650019, 29389661, 32088792]; TGFB1 [PMID 15650019, 18635743, 29389661, 32088792]; TNF [PMID 15650019, 16030167, 29389661, 32088792].
MED1 is affected by 10H-phenothiazine [PMID 26735014]; 17beta-estradiol [PMID 15650019, 29389661, 31646340, 32088792]; 17beta-hydroxy-17-methylestra-4,9,11-trien-3-one [PMID 28751236]; 1alpha,25-dihydroxy-2beta-(3-hydroxypropoxy)vitamin D3 [PMID 20947021]; 2,3,7,8-tetrachlorodibenzodioxine [PMID 29704546, 32109520]; 2-(2-amino-3-methoxyphenyl)chromen-4-one [PMID 25068892]; 4,4'-sulfonyldiphenol [PMID 28751236, 29389661]; Arsenic Trioxide [PMID 26598702]; CH-223191 [PMID 29704546]; Dicyclohexyl phthalate [PMID 34851150]; FR900359 [PMID 37730182]; Falecalcitriol [PMID 16059639]; Lactic Acid [PMID 30851411]; Rosiglitazone; Vitamin E [PMID 19244175]; alfacalcidol [PMID 20947021]; all-trans-retinoic acid [PMID 17307735, 33167477]; arsenite(3-) [PMID 31646340]; atrazine [PMID 22378314]; benzo[a]pyrene [PMID 30157460]; benzo[a]pyrene diol epoxide I [PMID 20018196]; bisphenol A [PMID 22214767, 28751236]; butamben [PMID 12198127]; cadmium atom [PMID 31646340]; caffeine [PMID 35688186].
MED1 is affected by calcitriol [PMID 15919092]; carmustine [PMID 15980968]; cisplatin [PMID 15650019]; clemizole [PMID 31312845]; clopidogrel [PMID 31312845]; coumarin [PMID 35688186]; cyclosporin A [PMID 25562108]; cylindrospermopsin [PMID 24921660]; cyproterone acetate [PMID 28751236]; diethylstilbestrol [PMID 32088792]; doxorubicin [PMID 29803840]; enzyme inhibitor [PMID 23301498]; fulvestrant [PMID 31646340]; ivermectin [PMID 32959892]; lead(0) [PMID 28903495]; leflunomide [PMID 28988120]; mono(2-ethylhexyl) phthalate [PMID 20123618]; okadaic acid [PMID 16059639]; ozone [PMID 35430440]; paclitaxel [PMID 15650019]; paracetamol [PMID 27761495]; permethrin [PMID 31312845]; phthalic acid [PMID 15650019]; pirinixic acid [PMID 19710929, 20123618]; potassium bromate [PMID 25068892].
MED1 is affected by quercetin [PMID 35688186]; rifampicin [PMID 21292004, 22214767, 24552687]; sulconazole [PMID 31312845]; vorinostat [PMID 27188386].
MED1 is in a complex with AR; BRD4 [PMID 16109376, 16109377]; CYP24A1; ESR1 [PMID 11867769, 11931763]; HAS2; HNF4A; NR1I2; NR1I3; PPARA; PPARG; RXRA; VDR [PMID 9637681, 10235266].